Compound: Quercimeritrin
KEGG compound C12639
Also called: Quercetin 7-O-beta-D-glucoside

Properties
* Formula: C21H20O12
* Exact mass: 464.0955
* Mol weight: 464.37

Reactions
* Quercetin + UDP-glucose <=> Quercimeritrin + UDP (R06810, EC 2.4.1.237)

Classification
* Lipids > PK  Polyketides > PK12 Flavonoids > PK1211 Flavones and Flavonols
* Phytochemical compounds > Flavonoids > Flavonoids > Flavonols
* Glycosides > O-glycosides > Flavonoid glycosides > Flavones and flavonols
* Dietary phytochemicals [br08012.html] > Flavonoids

Cross-references
* CAS: 491-50-9
* PubChem: 583029
* LIPIDMAPS: LMPK12112179
* KNApSAcK: C00005382
* NIKKAJI: J53.033F
